CASP6: innate immunity interactions
Curated in InnateDB. Organism: Homo sapiens.

CASP6 interacts with IRAK3 (physical association). anti bait coimmunoprecipitation, monocyte, peripheral blood, PMID 21098228
CASP6 physically interacts with Birc6 (physical interaction). anti tag coimmunoprecipitation, kidney cell line, PMID 15200957
Cleavage reaction involving APP and CASP6 (cleavage reaction). protease assay, PMID 10409650
Cleavage reaction involving CASP6 and Birc6 (cleavage; Birc6 as enzyme target, CASP6 as enzyme). protease assay, PMID 15200957
Cleavage reaction involving CASP6 and CASP3 (protein cleavage; CASP3 as enzyme, CASP6 as enzyme target). protease assay, PMID 8900201
Cleavage reaction involving CASP6 and CASP3 (protein cleavage; CASP6 as enzyme, CASP3 as enzyme target). protease assay, PMID 8900201
Cleavage reaction involving CASP6 and CASP6 (protein cleavage; CASP6 as enzyme, CASP6 as enzyme target). protease assay, PMID 8900201
Cleavage reaction involving CASP6 and Casp2 (protein cleavage; CASP6 as enzyme, Casp2 as enzyme target). protease assay, PMID 9078393
Cleavage reaction involving CASP6 and IRAK3 (protein cleavage; CASP6 as enzyme, IRAK3 as enzyme target). protease assay, epithelial cell, embryonic kidney cell line, PMID 21098228
Cleavage reaction involving CASP6 and TRAF1 (cleavage; CASP6 as enzyme, TRAF1 as enzyme target). cleavage reaction, PMID 11098060
Cleavage reaction involving COPS6 and CASP6 (cleavage; COPS6 as enzyme target, CASP6 as enzyme). cleavage reaction, PMID 17337451
Cleavage reaction involving HDAC7 and CASP6 (cleavage; CASP6 as enzyme, HDAC7 as enzyme target). protease assay, PMID 18458084
XIAP interacts with CASP6 (physical association). gst pull down, kidney cell line, PMID 9545235; anti tag coimmunoprecipitation, kidney cell line, PMID 15200957; coimmunoprecipitation, PMID 15200957